Sodium iodide Drug Metabolism Action Pathway (PW146243)

Organism: Homo sapiens
Category: Drug Action

Compounds and other labels in the diagram
Iodide; Sodium